Caption: Schematic representation of the signaling potential of orexin receptors, as demonstrated by experiments on recombinant cell lines. Continuous arrows indicate demonstrated or hypothesized causal links between messengers and/or enzymes. The broken arrow indicates an undetermined causal pathway. GPCR: G-protein coupled receptors. AC: adenylate cyclase. PLC, PLA2, PLD: phospholipase C, A2, and D, respectively. NSCCs: non-selective cation channels. 2-AC: 2-acyl-glycerol. CB1R: cannabinoid type 1 receptor. See the text of the paper for the other abbreviations.
Paper: Focus on the Complex Interconnection between Cancer, Narcolepsy and Other Neurodegenerative Diseases: A Possible Case of Orexin-Dependent Inverse Comorbidity. Maria P. Mogavero, et al. Cancers (Basel). 2021 Jun;13(11):2612. PMC8198883, F3
Pathway figure: Focus on the Complex Interconnection between Cancer, Narcolepsy and Other Neurodegenerative Diseases: A Possible Case of Orexin-Dependent Inverse Comorbidity
